A KEGG ortholog group

[Functional classification]
KEGG Orthology (KO) > Brite Hierarchies > Protein families: signaling and cellular processes > Domain-containing proteins not elsewhere classified
Domain-containing proteins not elsewhere classified > Other domain-containing proteins > Tetratricopeptide repeat-containing proteins

The ortholog described above: tetratricopeptide repeat protein 22
KEGG ortholog K24933
Symbol: TTC22

[Genes in model organisms]
Homo sapiens (human): TTC22
Mus musculus (house mouse): Ttc22
Rattus norvegicus (rat): Ttc22
Danio rerio (zebrafish): ttc22

[References]
Tian W et al. miR663aTTC22V1 axis inhibits colon cancer metastasis. Oncol Rep 41:1718-1728 (2019) PMID:30664167
